MNXR134592: (Z)-4-hydroxyphenylacetaldehyde-oxime,NADPH:oxygen oxidoreductase

Reaction: (Z)-(4-hydroxyphenyl)acetaldehyde oxime + H(+) + O2 + NADPH = NADP(+) + (S)-4-hydroxymandelonitrile + 2 H2O
Mass and charge balanced.
Compounds:
- (Z)-(4-hydroxyphenyl)acetaldehyde oxime (MNXM1370908; chebi:15667), C8H9NO2, charge 0, SMILES O/N=C\CC1=CC=C(O)C=C1
- H(+) (MNXM1; mnx:PROTON), H, charge 1, SMILES [H+]
- O2 (MNXM735438; chebi:15379), O2, charge 0, SMILES O=O
- NADPH (MNXM738702; chebi:57783), C21H26N7O17P3, charge -4, SMILES NC(=O)C1=CN([C@@H]2O[C@H](COP(=O)([O-])OP(=O)([O-])OC[C@H]3O[C@@H](N4C=NC5=C4N=CN=C5N)[C@H](OP(=O)([O-])[O-])[C@@H]3O)[C@@H](O)[C@H]2O)C=CC1
- NADP(+) (MNXM5; chebi:58349), C21H25N7O17P3, charge -3, SMILES NC(=O)C1=CC=C[N+]([C@@H]2O[C@H](COP(=O)([O-])OP(=O)([O-])OC[C@H]3O[C@@H](N4C=NC5=C4N=CN=C5N)[C@H](OP(=O)([O-])[O-])[C@@H]3O)[C@@H](O)[C@H]2O)=C1
- (S)-4-hydroxymandelonitrile (MNXM768; chebi:16660), C8H7NO2, charge 0, SMILES N#C[C@@H](O)C1=CC=C(O)C=C1
- H2O (WATER; mnx:WATER), H2O, charge 0, SMILES [H]O[H]
EC numbers: 1.14.13.68 (Transferred entry: 1.14.14.37)

The same reaction in each source database:
- ModelSEED rxn03993 ((Z)-4-hydroxyphenylacetaldehyde-oxime,NADPH:oxygen oxidoreductase; (Z)-4-hydroxyphenylacetaldehyde oxime,NADPH:oxygen oxidoreductase; 4-hydroxybenzeneacetaldehyde oxime monooxygenase; 4-hydroxyphenylacetaldehyde oxime monooxygenase; 4-hydroxyphenylacetaldehyde oxime, NADPH2:oxygen oxidoreductase; 4-hydroxyphenylacetaldehyde oxime,NADPH:oxygen oxidoreductase; CYP71E1; NADPH-cytochrome P450 reductase (CYP71E1); R05728; cytochrome P450II-dependent monooxygenase): NADPH + O2 + H+ + (Z)-4-Hydroxyphenylacetaldehyde-oxime = 2 H2O + NADP + (S)-4-Hydroxymandelonitrile
- ModelSEED rxn17092 (CYP71E1; (Z)-4-hydroxyphenylacetaldehyde oxime,NADPH:oxygen oxidoreductase; (Z)-4-hydroxyphenylacetaldehyde-oxime,NADPH:oxygen oxidoreductase; 1.14.13.68-RXN.e; 4-hydroxybenzeneacetaldehyde oxime monooxygenase; 4-hydroxyphenylacetaldehyde oxime monooxygenase; 4-hydroxyphenylacetaldehyde oxime, NADPH2:oxygen oxidoreductase; 4-hydroxyphenylacetaldehyde oxime,NADPH:oxygen oxidoreductase; NADPH-cytochrome P450 reductase (CYP71E1); cytochrome P450II-dependent monooxygenase): NADPH + O2 + H+ + (Z)-4-Hydroxyphenylacetaldehyde-oxime = 2 H2O + NADP + (S)-4-Hydroxymandelonitrile
- ModelSEED rxn33496 (4-hydroxyphenylacetaldehyde oxime monooxygenase; (Z)-4-hydroxyphenylacetaldehyde oxime,NADPH:oxygen oxidoreductase; (Z)-4-hydroxyphenylacetaldehyde-oxime,NADPH:oxygen oxidoreductase; 4-hydroxybenzeneacetaldehyde oxime monooxygenase; 4-hydroxyphenylacetaldehyde oxime, NADPH2:oxygen oxidoreductase; 4-hydroxyphenylacetaldehyde oxime,NADPH:oxygen oxidoreductase; CYP71E1; NADPH-cytochrome P450 reductase (CYP71E1); cytochrome P450II-dependent monooxygenase; rxn8_m): NADPH + O2 + H+ + (Z)-4-Hydroxyphenylacetaldehyde-oxime = 2 H2O + NADP + (S)-4-Hydroxymandelonitrile
